Methane metabolism in an organism that the file does not name
Subsystem of OptFlux repository model iVW583, a genome-scale metabolic model of an organism that the file does not name. It holds 2 reactions and 2 genes.

1. glutathione-dependent formaldehyde dehydrogenase (406), EC 1.1.1.284
   HMGT + NAD ⇌ FGT + NADH  (cytoplasm)
   Genes: Contig1705.orf2

2. glutathione-dependent formaldehyde dehydrogenase (407), EC 1.1.1.284
   HMGT + NAD ⇌ FGT + NADH  (cytoplasm)
   Genes: Contig1259.orf2

Genes: Contig1705.orf2, Contig1259.orf2